A glycan

## Properties
* Mass: 778.7 (Cer)
* Composition: (Gal)2 (Glc)1 (LFuc)1 (LRha)1 (Cer)1

The glycan described above: III4Fuc,II3Rha-Gb3-Cer
KEGG glycan G06524
Also called: (Gal)2 (Glc)1 (LFuc)1 (LRha)1 (Cer)1

## Cross-references
* CCSD
* GlyTouCan: G93272GN
* JCGGDB: JCGG-STR001491
